A drug

Properties:
- Formula: C21H25ClFN3O3
- Exact mass: 421.1568
- Mol weight: 421.89

Efficacy:
- Prokinetic, Serotonin receptor agonist

Targets:
- HTR4

Pathways of the targets:
- Calcium signaling pathway (hsa04020)
- Neuroactive ligand-receptor interaction (hsa04080)
- Serotonergic synapse (hsa04726)

Metabolism:
- Enzyme: CYP3A4

Class:
- Gastrointestinal agent
- DG01763  Propulsive
- Metabolizing enzyme substrate
- DG01633  CYP3A/CYP3A4 substrate
- DG02913  CYP3A4 substrate

The drug described above: Mosapride (INN)
KEGG drug D08236
Also called: Mosart (TN)

Classification:
- Anatomical Therapeutic Chemical (ATC) classification > A ALIMENTARY TRACT AND METABOLISM > A03 DRUGS FOR FUNCTIONAL GASTROINTESTINAL DISORDERS > A03F PROPULSIVES > A03FA Propulsives > A03FA09 Mosapride
- Drug groups > Gastrointestinal agent > DG01763  Propulsive > DG01285  Mosapride
- Drug groups > Metabolizing enzyme substrate > DG01633  CYP3A/CYP3A4 substrate > DG02913  CYP3A4 substrate > DG01285  Mosapride
- Target-based classification of drugs > G Protein-coupled receptors > Rhodopsin family > Serotonin > HTR4
- Drug metabolizing enzymes and transporters [br08309.html] > Drug metabolizing enzymes

Comment:
- ATC code: A03FA09
- Chemical structure group: DG01285
- Product (DG01285): D01994<JP>

Cross-references:
- CAS: 112885-41-3
- PubChem: 96024924
- ChEBI: 94373
- LigandBox: D08236
- J-GLOBAL: J245.710E
